Tweaking Microtubules to Treat Scleroderma
Tweaking Microtubules to Treat Scleroderma. Jacob M van Laar, et al. PLoS Med. 2005 Dec;2(12):e415. PMC1322299, F1

Step 1: TGFβ binding to a type II receptor causes the receptor to recruit and phosphorylate a type I receptor. Step 2: phosphorylated type I receptor recruits and phosphorylates Smad2 or Smad3, upon which the Smads open up and expose a dimerization surface. Step 3: phosphorylated Smad2 or Smad3 dissociates from the receptor and oligomerizes with inhibitory Smad4. Step 4: the Smad2/3–Smad4 complex migrates to the nucleus, recruits other gene regulatory proteins (blue), and activates transcription of specific target genes.

Text mining of the figure suggests these Homo sapiens genes: SMAD2, SMAD3, SMAD4
